Reactions and enzymes of one metabolic pathway
1. ATP + L-cysteine = diphosphate + (L-cysteinyl)adenylate
   enzyme: L-cysteine-[L-cysteinyl-carrier protein] ligase (EC 6.2.1.69); no enzyme assigned
   note: natural substrates
   ids: MetaCyc RXN-11115; BRENDA BR53312
2. 3-hydroxyquinaldyl-[aryl-carrier protein] + L-cysteine + glycine + non-ribosomal peptide synthase + ATP = 3-hydroxyquinaldyl-D-cysteinyl-glycyl-[non-ribosomal peptide synthase] + aryl-carrier protein + AMP + diphosphate + H+
   enzyme:  (EC 6.3.2)
   note: natural substrates, generic, protein
   ids: MetaCyc RXN-17172
3. S-adenosyl-L-methionine + 3-hydroxyquinaldyl-D-cysteinyl-glycyl-[non-ribosomal peptide synthase] + (S-methyl-L-cysteinyl)adenylate + L-cysteine + ATP = thiocoraline dithiol + non-ribosomal peptide synthase + AMP + diphosphate + S-adenosyl-L-homocysteine + H+
   enzyme:  (EC 6.3.2)
   note: natural substrates, generic, protein
   ids: MetaCyc RXN-17173
4. thiocoraline dithiol + dioxygen = thiocoraline + hydrogen peroxide
   enzyme:  (EC 1.8.3)
   note: natural substrates
   ids: MetaCyc RXN-17169
5. 3-hydroxyquinaldate + ATP + H+ = 3-hydroxyquinaldate adenylate + diphosphate
   enzyme:  (EC 2.7.7)
   note: natural substrates
   ids: MetaCyc RXN-17170
6. S-adenosyl-L-methionine + (L-cysteinyl)adenylate = (S-methyl-L-cysteinyl)adenylate + S-adenosyl-L-homocysteine + H+
   enzyme:  (EC 2.1.1)
   note: natural substrates
   ids: MetaCyc RXN-21712
7. 3-hydroxyquinaldate adenylate + aryl-carrier protein = 3-hydroxyquinaldyl-[aryl-carrier protein] + AMP + H+
   enzyme:  (EC 2.3.1)
   note: natural substrates, generic, protein
   ids: MetaCyc RXN-17171
Gene names in square brackets are Swiss-Prot proteins with that EC number.

Pathway: thiocoraline biosynthesis (MetaCyc pathway; reactions matched in BKMS-react)